Regulator: HAP3
Species: Saccharomyces cerevisiae S288C
Database: Saccharomyces Genome Database
Regulator gene: YBL021C, Hap3p

Activated targets (1):
- LPD1 (YFL018C), dihydrolipoyl dehydrogenase: carbon catabolite activation of transcription

Targets with no stated sign (1):
- CYC1 (YJR048W), cytochrome c isoform 1
